Organism: Anopheles gambiae (African malaria mosquito)

Sub-pathway: L-homocysteine from S-adenosyl-L-homocysteine
Step 1 of 1: Adenosylhomocysteinase, gene Ahcy13, UniProt O76757, EC 3.13.2.1
  S-adenosyl-L-homocysteine + H2O = L-homocysteine + adenosine [RHEA:21708]
  Cofactors: NAD(+)
  Function: Catalyzes the hydrolysis of S-adenosyl-L-homocysteine to form adenosine and homocysteine. Adenosylhomocysteine is a competitive inhibitor of S-adenosyl-L-methionine-dependent methyl transferase reactions; therefore this protein may play a key role in the control of methylations via regulation of the intracellular concentration of adenosylhomocysteine. Acts as a redox sensor required for rapid regulation of transcription in response to light-induced oxidative stress in photoreceptors; independent of H3K4me3 or H3K27me3 histone methylation.
  Evidence for the pathway: by similarity

Pathway: L-homocysteine biosynthesis (amino-acid biosynthesis) in Anopheles gambiae (African malaria mosquito).
